Participants:
- wigandol: CHEBI:232537; formula C16H20O2, charge 0; SMILES C/C1=C/CC/C(C)=C/Cc2c(O)ccc(O)c2C1
- 4 x reduced [NADPH--hemoprotein reductase]: GENERIC:11964; reactive part FMNH2 (CHEBI:57618)
- 4 x O2 [dioxygen]: CHEBI:15379; formula O2, charge 0; SMILES O=O
- arnebinol A: CHEBI:232560; formula C16H16O4, charge 0; SMILES C/C1=C/CCC2=C[C@H](OC2=O)c2c(O)ccc(O)c2C1
- 4 x oxidized [NADPH--hemoprotein reductase]: GENERIC:11965; reactive part FMN (CHEBI:58210)
- 4 x H(+) [hydron]: CHEBI:15378; formula H, charge 1; SMILES [H+]
- 6 x H2O [water]: CHEBI:15377; formula H2O, charge 0; SMILES O
Reaction SMILES (left to right): C/C1=C/CC/C(C)=C/CC2=C(O)C=CC(O)=C2C1.CC1=C(C)C=C2C(=C1)NC1=C(NC(=O)NC1=O)N2C[C@H](O)[C@H](O)[C@H](O)COP(=O)([O-])[O-].CC1=C(C)C=C2C(=C1)NC1=C(NC(=O)NC1=O)N2C[C@H](O)[C@H](O)[C@H](O)COP(=O)([O-])[O-].CC1=C(C)C=C2C(=C1)NC1=C(NC(=O)NC1=O)N2C[C@H](O)[C@H](O)[C@H](O)COP(=O)([O-])[O-].CC1=C(C)C=C2C(=C1)NC1=C(NC(=O)NC1=O)N2C[C@H](O)[C@H](O)[C@H](O)COP(=O)([O-])[O-].O=O.O=O.O=O.O=O>>C/C1=C/CCC2=C[C@H](OC2=O)C2=C(O)C=CC(O)=C2C1.CC1=C(C)C=C2C(=C1)/N=C1/C(=O)[N-]C(=O)N=C1N2C[C@H](O)[C@H](O)[C@H](O)COP(=O)([O-])[O-].CC1=C(C)C=C2C(=C1)/N=C1/C(=O)[N-]C(=O)N=C1N2C[C@H](O)[C@H](O)[C@H](O)COP(=O)([O-])[O-].CC1=C(C)C=C2C(=C1)/N=C1/C(=O)[N-]C(=O)N=C1N2C[C@H](O)[C@H](O)[C@H](O)COP(=O)([O-])[O-].CC1=C(C)C=C2C(=C1)/N=C1/C(=O)[N-]C(=O)N=C1N2C[C@H](O)[C@H](O)[C@H](O)COP(=O)([O-])[O-].[H]O[H].[H]O[H].[H]O[H].[H]O[H].[H]O[H].[H]O[H].[H+].[H+].[H+].[H+]
Status: approved, chemically balanced.

Enzymes curated in Swiss-Prot (1 proteins, 1 organisms):
- Ampulloclitocybe clavipes (Club foot) (Clitocybe clavipes): claT, Cytochrome P450 monooxygenase claT (P9WEI5; physiological direction left-to-right; experimental; PMID:38602511)

Literature: PMID:38602511

These participants make up RHEA:82867: wigandol + 4 reduced [NADPH--hemoprotein reductase] + 4 O2 = arnebinol A + 4 oxidized [NADPH--hemoprotein reductase] + 6 H2O + 4 H(+)
